2-hydroxypenta-2,4-dienoate degradation

Source: MetaCyc pathway diagram

Processes:
1. H2O + (2Z)-2-hydroxypenta-2,4-dienoate => (S)-4-hydroxy-2-oxopentanoate
   catalysed by: MhpD (needs or is activated by Mn2+) (inhibited by oxalate); CnbE; TodG; AhdF (needs or is activated by Mg2+) (inhibited by Hg2+); 2-oxopent-4-enoate hydratase; XylJ
2. (S)-4-hydroxy-2-oxopentanoate <=> acetaldehyde + pyruvate
   catalysed by: DmpG (needs or is activated by Mn2+) (inhibited by Zn2+, NADH); MhpE; 4-hydroxy-2-oxovalerate aldolase; TodH; CmtG; XylK
3. acetaldehyde + NAD+ + coenzyme A <=> acetyl-CoA + H+ + NADH
   catalysed by: aldehyde dehydrogenase; AdhE; CmtH; AdhE (needs or is activated by 3-pyridinecarboxaldehyde adenine dinucleotide, NAD+, Fe2+, a thiol) (inhibited by AMP, ADP-D-ribose, guaiacol, benzaldehyde); MhpF; TodI; DmpF; 133318 [chloroplast]; acetaldehyde dehydrogenase; EutE

Identifier: PWY-5162
